One subsystem of Corynebacterium tuberculostearicum strain DSM 44922 (BioModels MODEL2407310001), a genome-scale metabolic model of Corynebacterium tuberculostearicum: 446 reactions and 172 genes (part 2 of 4).
The model assigns no subsystems; reactions are grouped by the KEGG pathway of their KEGG reaction, so a group may be only a fragment of its pathway.

118. D-lactate transport via diffusion (extracellular to periplasm)
   D-Lactate [extracellular space] <-> D-Lactate [periplasm]
   MetaNetX MNXR97840

119. D-lactate transport via proton symport (periplasm)
   H+ [periplasm] + D-Lactate [periplasm] -> H+ [cytosol] + D-Lactate [cytosol]
   Genes: WP_167313634.1
   MetaNetX MNXR97838

120. Ethanolamine transport via diffusion  extracellular
   Ethanolamine [extracellular space] <-> Ethanolamine [cytosol]
   Rhea 32747, 32748; MetaNetX MNXR97974

121. Ethanol reversible transport via diffusion (periplasm)
   Ethanol [periplasm] <-> Ethanol [cytosol]
   Genes: none (spontaneous)
   Rhea 35267, 35268; MetaNetX MNXR97980

122. Fatty-acid-CoA ligase (tetradecanoate transport via vectoral Co-A coupling)
   ATP [cytosol] + CoA [cytosol] + H+ [periplasm] + Tetradecanoate (n-C14:0) [periplasm] -> AMP [cytosol] + H+ [cytosol] + Diphosphate [cytosol] + Tetradecanoyl-CoA (n-C14:0CoA) [cytosol]
   Genes: WP_179387323.1 or WP_179387324.1 or WP_179387326.1
   MetaNetX MNXR99147

123. Fatty-acid-CoA ligase (tetradecenoate transport via vectoral Co-A coupling)
   ATP [cytosol] + CoA [cytosol] + H+ [periplasm] + Tetradecenoate (n-C14:1) [periplasm] -> AMP [cytosol] + H+ [cytosol] + Diphosphate [cytosol] + Tetradecenoyl-CoA (n-C14:1CoA) [cytosol]
   Genes: WP_179387323.1 or WP_179387324.1 or WP_179387326.1
   MetaNetX MNXR99149

124. Fatty-acid-CoA ligase (hexadecanoate transport via vectoral Co-A coupling)
   ATP [cytosol] + CoA [cytosol] + H+ [periplasm] + Hexadecanoate (n-C16:0) [periplasm] -> AMP [cytosol] + H+ [cytosol] + Palmitoyl-CoA (n-C16:0CoA) [cytosol] + Diphosphate [cytosol]
   Genes: WP_179387323.1 or WP_179387324.1 or WP_179387326.1
   Rhea 51716, 51717; MetaNetX MNXR99155

125. Fatty-acid-CoA ligase (hexadecenoate transport via vectoral Co-A coupling)
   ATP [cytosol] + CoA [cytosol] + H+ [periplasm] + Hexadecenoate (n-C16:1) [periplasm] -> AMP [cytosol] + H+ [cytosol] + Hexadecenoyl-CoA (n-C16:1CoA) [cytosol] + Diphosphate [cytosol]
   Genes: WP_179387323.1 or WP_179387324.1 or WP_179387326.1
   MetaNetX MNXR99158

126. Fatty-acid-CoA ligase (octadecanoate transport via vectoral Co-A coupling)
   ATP [cytosol] + CoA [cytosol] + H+ [periplasm] + Octadecanoate (n-C18:0) [periplasm] -> AMP [cytosol] + H+ [cytosol] + Diphosphate [cytosol] + Stearoyl-CoA (n-C18:0CoA) [cytosol]
   Genes: WP_179387323.1 or WP_179387324.1 or WP_179387326.1
   Rhea 51720, 51721; MetaNetX MNXR99167

127. Iron (II) transport via ABC system
   ATP [cytosol] + Fe2+ [extracellular space] + H2O [cytosol] -> ADP [cytosol] + Fe2+ [cytosol] + H+ [cytosol] + Phosphate [cytosol]
   Genes: WP_005328001.1 or WP_179386473.1 or (WP_005328001.1 and WP_179387380.1)
   MetaNetX MNXR99504

128. Iron (Fe+2) transport out via proton antiport (periplasm)
   Fe2+ [cytosol] + H+ [periplasm] -> Fe2+ [periplasm] + H+ [cytosol]
   Genes: I6I74_RS09495
   Rhea 29439, 29440; MetaNetX MNXR99506

129. Iron (II) transport via ABC system (GTP) (periplasm)
   Fe2+ [periplasm] + GTP [cytosol] + H2O [cytosol] -> Fe2+ [cytosol] + GDP [cytosol] + H+ [cytosol] + Phosphate [cytosol]
   Genes: WP_179386473.1
   MetaNetX MNXR99502

130. Iron (II) transport via ABC system (periplasm)
   ATP [cytosol] + Fe2+ [periplasm] + H2O [cytosol] -> ADP [cytosol] + Fe2+ [cytosol] + H+ [cytosol] + Phosphate [cytosol]
   Genes: WP_005324081.1 or WP_179386473.1 or (WP_179386422.1 and WP_179386423.1)
   MetaNetX MNXR99504

131. Iron (II) transport via diffusion (extracellular to periplasm)
   Fe2+ [extracellular space] <-> Fe2+ [periplasm]
   Genes: WP_179386473.1
   Rhea 28486, 28487; MetaNetX MNXR99505

132. Iron transport from ferric-dicitrate via ABC system
   ATP [cytosol] + Fe(III)dicitrate [extracellular space] + H2O [cytosol] -> ADP [cytosol] + 2 Citrate [cytosol] + Iron (Fe3+) [cytosol] + H+ [cytosol] + Phosphate [cytosol]
   Genes: WP_179387380.1

133. Ferric iron uptake, plasma membrane
   Iron (Fe3+) [extracellular space] <-> Iron (Fe3+) [cytosol]
   Genes: WP_179386586.1
   Rhea 34971, 34972; MetaNetX MNXR99522

134. Iron (III) transport via ABC system (GTP) (periplasm)
   Iron (Fe3+) [periplasm] + GTP [cytosol] + H2O [cytosol] -> Iron (Fe3+) [cytosol] + GDP [cytosol] + H+ [cytosol] + Phosphate [cytosol]
   Genes: WP_179386473.1
   MetaNetX MNXR99513

135. Ferrypioverdine  Pputida specific  Ton dependent transport
   Ferrypyoverdine P putida KT2440 specific [extracellular space] + H+ [periplasm] -> Ferrypyoverdine P putida KT2440 specific [periplasm] + H+ [cytosol]

136. Iron (III) transport via ABC system, EC 3.6.3.30
   ATP [cytosol] + Iron (Fe3+) [extracellular space] + H2O [cytosol] -> ADP [cytosol] + Iron (Fe3+) [cytosol] + H+ [cytosol] + Phosphate [cytosol]
   Genes: WP_005322958.1 or I6I74_RS01280 or WP_179386908.1 or WP_179387450.1
   Rhea 12332, 12333; MetaNetX MNXR99525

137. Iron (III) transport via ABC system (periplasm to cytoplasm), EC 3.6.3.30
   ATP [cytosol] + Iron (Fe3+) [periplasm] + H2O [cytosol] -> ADP [cytosol] + Iron (Fe3+) [cytosol] + H+ [cytosol] + Phosphate [cytosol]
   Genes: WP_179386483.1 or WP_179386710.1
   Rhea 12332, 12333; MetaNetX MNXR99525

138. Iron  III  dicitrate transport via ABC system
   ATP [cytosol] + 2 Citrate [extracellular space] + Iron (Fe3+) [extracellular space] + H2O [cytosol] -> ADP [cytosol] + 2 Citrate [cytosol] + Iron (Fe3+) [cytosol] + H+ [cytosol] + Phosphate [cytosol]
   Genes: WP_005323991.1 or WP_179386908.1 or (WP_005323991.1 and WP_179386908.1)
   MetaNetX MNXR99538

139. Formate transport via diffusion (cytoplasm to periplasm)
   Formate [cytosol] -> Formate [periplasm]
   Rhea 29679, 29680; MetaNetX MNXR99620

140. Formate dehydrogenase (quinone-8) (periplasm)
   Formate [periplasm] + 2 H+ [cytosol] + Ubiquinone-8 [cytosol] -> CO2 [periplasm] + H+ [periplasm] + Ubiquinol-8 [cytosol]
   Genes: WP_179386305.1 or (WP_179386304.1 and WP_179386305.1)
   Rhea 29075, 29076; MetaNetX MNXR99478

141. Formate dehydrogenase (quinone-8) (periplasm), EC 1.2.2.1
   Formate [periplasm] + 2 H+ [cytosol] + Ubiquinone-8 [cytosol] -> CO2 [cytosol] + H+ [periplasm] + Ubiquinol-8 [cytosol]
   Genes: WP_179386304.1 and WP_179386305.1
   MetaNetX MNXR99479

142. D-fructose transport via PEP:Pyr PTS
   D-Fructose [extracellular space] + Phosphoenolpyruvate [cytosol] -> D-Fructose 1-phosphate [cytosol] + Pyruvate [cytosol]
   Genes: WP_179386613.1 or (WP_005325102.1 and WP_179386612.1) or (WP_005325102.1 and WP_179386612.1 and WP_179386613.1)
   MetaNetX MNXR99661

143. Fructose transport via PEP:Pyr PTS (f6p generating)
   D-Fructose [extracellular space] + Phosphoenolpyruvate [cytosol] -> D-Fructose 6-phosphate [cytosol] + Pyruvate [cytosol]
   Genes: WP_179386613.1
   MetaNetX MNXR99662

144. D-fructose transport via diffusion (extracellular to periplasm)
   D-Fructose [extracellular space] <-> D-Fructose [periplasm]
   MetaNetX MNXR99663

145. D-fructose transport via PEP:Pyr PTS (periplasm)
   D-Fructose [periplasm] + Phosphoenolpyruvate [cytosol] -> D-Fructose 1-phosphate [cytosol] + Pyruvate [cytosol]
   Genes: WP_179386612.1 or WP_179386613.1
   MetaNetX MNXR99661

146. Fumarate transport via proton symport (2 H)
   Fumarate [extracellular space] + 2 H+ [extracellular space] -> Fumarate [cytosol] + 2 H+ [cytosol]
   Genes: WP_179386302.1
   Rhea 29331, 29332; MetaNetX MNXR99711

147. Fumarate transport via proton symport (3 H) (periplasm)
   Fumarate [periplasm] + 3 H+ [periplasm] -> Fumarate [cytosol] + 3 H+ [cytosol]
   Genes: WP_179386474.1 or WP_179386511.1
   MetaNetX MNXR99712

148. D-galactose transport in via proton symport (periplasm)
   D-Galactose [periplasm] + H+ [periplasm] -> D-Galactose [cytosol] + H+ [cytosol]
   Genes: WP_005323927.1
   Rhea 29019, 29020; MetaNetX MNXR100026

149. D-glucosamine transport via PEP:Pyr PTS
   D-Glucosamine [extracellular space] + Phosphoenolpyruvate [cytosol] -> D-Glucosamine 6-phosphate [cytosol] + Pyruvate [cytosol]
   Genes: WP_005325102.1 and WP_179386612.1
   MetaNetX MNXR100034

150. Glycoaldehydye reversible transport
   Glycolaldehyde [extracellular space] <-> Glycolaldehyde [cytosol]
   MetaNetX MNXR100061

151. D gluconate transport via proton symport
   D Gluconate [extracellular space] + H+ [extracellular space] -> D Gluconate [cytosol] + H+ [cytosol]
   Genes: WP_179387488.1
   Rhea 28831, 28832; MetaNetX MNXR100209

152. D-gluconate transport via proton symport, reversible
   D-Gluconate [extracellular space] + H+ [extracellular space] -> D-Gluconate [cytosol] + H+ [cytosol]
   Genes: WP_179387488.1
   Rhea 28831, 28832; MetaNetX MNXR100209

153. D-gluconate transport via diffusion (extracellular to periplasm)
   D-Gluconate [extracellular space] <-> D-Gluconate [periplasm]
   MetaNetX MNXR100210

154. D-gluconate transport via proton symport, reversible (periplasm)
   D-Gluconate [periplasm] + H+ [periplasm] -> D-Gluconate [cytosol] + H+ [cytosol]
   Genes: WP_179387488.1
   Rhea 28831, 28832; MetaNetX MNXR100209

155. D-glucuronate transport via proton symport, reversible
   D-Glucuronate [extracellular space] + H+ [extracellular space] -> D-Glucuronate [cytosol] + H+ [cytosol]
   Genes: I6I74_RS01655
   Rhea 28955, 28956; MetaNetX MNXR100234

156. D-glucuronat transport via diffusion (extracellular to periplasm)
   D-Glucuronate [extracellular space] <-> D-Glucuronate [periplasm]
   MetaNetX MNXR100235

157. D-glucuronate transport via proton symport, reversible (periplasm)
   D-Glucuronate [periplasm] + H+ [periplasm] -> D-Glucuronate [cytosol] + H+ [cytosol]
   Genes: WP_179387177.1
   Rhea 28955, 28956; MetaNetX MNXR100234

158. D-glucose transport via ABC system, EC 3.6.3.17
   ATP [cytosol] + D-Glucose [extracellular space] + H2O [cytosol] -> ADP [cytosol] + D-Glucose [cytosol] + H+ [cytosol] + Phosphate [cytosol]
   Genes: WP_179387490.1 or (WP_005322533.1 and I6I74_RS01280 and WP_179387463.1 and WP_179387622.1)
   MetaNetX MNXR100236

159. D-glucose transport via PEP:Pyr PTS
   D-Glucose [extracellular space] + Phosphoenolpyruvate [cytosol] -> D-Glucose 6-phosphate [cytosol] + Pyruvate [cytosol]
   Genes: WP_005325102.1 and WP_179386612.1
   MetaNetX MNXR100237

160. D-glucose transport in via proton symport (periplasm)
   D-Glucose [periplasm] + H+ [periplasm] -> D-Glucose [cytosol] + H+ [cytosol]
   Genes: WP_005323927.1
   MetaNetX MNXR100238

161. L-glutamine transport via ABC system, EC 3.6.3.21
   ATP [cytosol] + L-Glutamine [extracellular space] + H2O [cytosol] -> ADP [cytosol] + L-Glutamine [cytosol] + H+ [cytosol] + Phosphate [cytosol]
   Genes: WP_005323288.1 or I6I74_RS04360 or WP_179387560.1 or (WP_179387026.1 and I6I74_RS04360)
   Rhea 29895, 29896; MetaNetX MNXR100258

162. L-glutamate transport via ABC system, EC 3.6.3.21
   ATP [cytosol] + L-Glutamate [extracellular space] + H2O [cytosol] -> ADP [cytosol] + L-Glutamate [cytosol] + H+ [cytosol] + Phosphate [cytosol]
   Genes: WP_005323288.1 or WP_179387560.1 or (WP_005323288.1 and WP_179387560.1)
   Rhea 29035, 29036; MetaNetX MNXR100299

163. 4-aminobutyrate/glutamate antiport
   4-Aminobutanoate [cytosol] + L-Glutamate [extracellular space] <-> 4-Aminobutanoate [extracellular space] + L-Glutamate [cytosol]
   Rhea 28919, 28920; MetaNetX MNXR100276

164. 4 aminobutyrate reversible transport in via proton symport
   4-Aminobutanoate [extracellular space] + H+ [extracellular space] -> 4-Aminobutanoate [cytosol] + H+ [cytosol]
   Genes: WP_179386322.1
   Rhea 28915, 28916; MetaNetX MNXR94994

165. 4-aminobutyrate transport via diffusion (extracellular to periplasm)
   4-Aminobutanoate [extracellular space] <-> 4-Aminobutanoate [periplasm]
   Rhea 35035, 35036; MetaNetX MNXR94993

166. GABA transport via ABC system  periplasm
   4-Aminobutanoate [periplasm] + ATP [cytosol] + H2O [cytosol] -> 4-Aminobutanoate [cytosol] + ADP [cytosol] + H+ [cytosol] + Phosphate [cytosol]
   Genes: WP_179386638.1

167. 4-aminobutyrate transport in via proton symport (periplasm)
   4-Aminobutanoate [periplasm] + H+ [periplasm] -> 4-Aminobutanoate [cytosol] + H+ [cytosol]
   Genes: WP_179386322.1
   Rhea 28915, 28916; MetaNetX MNXR94994

168. L glutamate transport via proton symport  reversible
   L-Glutamate [extracellular space] + H+ [extracellular space] -> L-Glutamate [cytosol] + H+ [cytosol]
   Genes: WP_179386302.1
   MetaNetX MNXR100300

169. Na+/glutamate symport
   L-Glutamate [extracellular space] + Sodium [extracellular space] -> L-Glutamate [cytosol] + Sodium [cytosol]
   Genes: WP_179386302.1
   Rhea 29031, 29032; MetaNetX MNXR100285

170. L-glutamate transport via diffusion (extracellular to periplasm)
   L-Glutamate [extracellular space] <-> L-Glutamate [periplasm]
   MetaNetX MNXR100301

171. L-glutamate transport via ABC system (periplasm), EC 3.6.3.21
   ATP [cytosol] + L-Glutamate [periplasm] + H2O [cytosol] -> ADP [cytosol] + L-Glutamate [cytosol] + H+ [cytosol] + Phosphate [cytosol]
   Genes: I6I74_RS04580
   Rhea 29035, 29036; MetaNetX MNXR100299

172. L-glutamate transport via proton symport, reversible (periplasm)
   L-Glutamate [periplasm] + H+ [periplasm] -> L-Glutamate [cytosol] + H+ [cytosol]
   Genes: WP_179386302.1
   MetaNetX MNXR100300

173. Glyceraldehyde facilitated diffusion
   D-Glyceraldehyde [extracellular space] <-> D-Glyceraldehyde [cytosol]
   Genes: WP_005325393.1
   MetaNetX MNXR100311

174. Glycine betaine transport via ABC system
   ATP [cytosol] + Glycine betaine [extracellular space] + H2O [cytosol] -> ADP [cytosol] + Glycine betaine [cytosol] + H+ [cytosol] + Phosphate [cytosol]
   Genes: WP_179387145.1
   Rhea 32783, 32784; MetaNetX MNXR100314

175. Glycine betaine transport via proton antiport (periplasm)
   Glycine betaine [cytosol] + H+ [periplasm] -> Glycine betaine [periplasm] + H+ [cytosol]
   Genes: WP_179387339.1

176. Glycine betaine transport via ABC system (periplasm)
   ATP [cytosol] + Glycine betaine [periplasm] + H2O [cytosol] -> ADP [cytosol] + Glycine betaine [cytosol] + H+ [cytosol] + Phosphate [cytosol]
   Genes: WP_083798048.1
   Rhea 32783, 32784; MetaNetX MNXR100314

177. Glycine betaine transport via diffusion (extracellular to periplasm)
   Glycine betaine [extracellular space] <-> Glycine betaine [periplasm]
   Rhea 28943, 28944; MetaNetX MNXR100317

178. Glycine betaine transport via proton symport, reversible
   Glycine betaine [extracellular space] + H+ [extracellular space] -> Glycine betaine [cytosol] + H+ [cytosol]
   Genes: WP_179386237.1
   MetaNetX MNXR100315

179. Sn-Glycerol 3-phosphate transport via ABC system, EC 3.6.3.20
   ATP [cytosol] + Glycerol 3-phosphate [extracellular space] + H2O [cytosol] -> ADP [cytosol] + Glycerol 3-phosphate [cytosol] + H+ [cytosol] + Phosphate [cytosol]
   Genes: WP_049378801.1 and WP_179387490.1 and WP_179387491.1 and WP_179387492.1
   Rhea 21668, 21669; MetaNetX MNXR100320

180. Glycolate transport via proton symport, reversible
   Glycolate [extracellular space] + H+ [extracellular space] -> Glycolate [cytosol] + H+ [cytosol]
   Genes: WP_167313634.1
   Rhea 29411, 29412; MetaNetX MNXR100334

181. Glycolate transport via diffusion (extracellular to periplasm)
   Glycolate [extracellular space] <-> Glycolate [periplasm]
   Rhea 29447, 29448; MetaNetX MNXR100333

182. Glycolate transport via proton symport, reversible (periplasm)
   Glycolate [periplasm] + H+ [periplasm] -> Glycolate [cytosol] + H+ [cytosol]
   Genes: WP_167313634.1
   Rhea 29411, 29412; MetaNetX MNXR100334

183. Glycolate transport via sodium symport (periplasm)
   Glycolate [periplasm] + Sodium [periplasm] -> Glycolate [cytosol] + Sodium [cytosol]
   Genes: WP_179386201.1
   MetaNetX MNXR100335

184. Gly-Cys ABC transporters
   ATP [cytosol] + Gly-Cys [extracellular space] + H2O [cytosol] -> ADP [cytosol] + Gly-Cys [cytosol] + Phosphate [cytosol] + H+ [cytosol]
   Genes: WP_179386885.1

185. Glycerol transport via channel
   Glycerol [cytosol] <-> Glycerol [extracellular space]
   Genes: WP_005325393.1
   Rhea 29675, 29676; MetaNetX MNXR100343

186. Glycerol transport via channel (periplasm)
   Glycerol [cytosol] <-> Glycerol [periplasm]
   Genes: none (spontaneous)
   Rhea 29675, 29676; MetaNetX MNXR100343

187. L Glycinylglutamine transport via diffusion  extracellular to periplasm
   L glycinylglutamine [extracellular space] <-> L glycinylglutamine [periplasm]

188. L Glycinylglutamine  Gly Gln  transport via ABC system  periplasm
   ATP [cytosol] + L glycinylglutamine [periplasm] + H2O [cytosol] -> ADP [cytosol] + L glycinylglutamine [cytosol] + H+ [cytosol] + Phosphate [cytosol]
   Genes: WP_179386848.1 and WP_179386849.1

189. Dipeptide transport via ABC system gly-gln
   ATP [cytosol] + Gly-Gln [extracellular space] + H2O [cytosol] -> ADP [cytosol] + Gly-Gln [cytosol] + H+ [cytosol] + Phosphate [cytosol]
   Genes: WP_179386885.1

190. L Histidinylglycine transport via diffusion  extracellular to periplasm
   L glycinylglutamate [extracellular space] <-> L glycinylglutamate [periplasm]

191. L Glycinylglutamate  Gly Glu  transport via ABC system  periplasm
   ATP [cytosol] + L glycinylglutamate [periplasm] + H2O [cytosol] -> ADP [cytosol] + L glycinylglutamate [cytosol] + H+ [cytosol] + Phosphate [cytosol]
   Genes: WP_179386848.1 and WP_179386849.1

192. Tripeptide transport
   ATP [cytosol] + Glycine-glycine-glutamine tripeptide [extracellular space] + H2O [cytosol] -> ADP [cytosol] + Glycine-glycine-glutamine tripeptide [cytosol] + H+ [cytosol] + Phosphate [cytosol]
   Genes: WP_179386885.1

193. L Glycinylglycine transport via diffusion  extracellular to periplasm
   Glycylglycine [extracellular space] <-> Glycylglycine [periplasm]

194. L Glycinilglycine  Gly Gly  transport via ABC system  periplasm
   ATP [cytosol] + Glycylglycine [periplasm] + H2O [cytosol] -> ADP [cytosol] + Glycylglycine [cytosol] + H+ [cytosol] + Phosphate [cytosol]
   Genes: WP_179386848.1 and WP_179386849.1

195. Gly-Leu ABC transporters
   ATP [cytosol] + Gly-Leu [extracellular space] + H2O [cytosol] -> ADP [cytosol] + Gly-Leu [cytosol] + Phosphate [cytosol] + H+ [cytosol]
   Genes: WP_179386885.1

196. L Glycinylmethionine transport via diffusion  extracellular to periplasm
   L Glycinylmethionine [extracellular space] <-> L Glycinylmethionine [periplasm]

197. L Glycinylmethionine  Gly Met  transport via ABC system  periplasm
   ATP [cytosol] + L Glycinylmethionine [periplasm] + H2O [cytosol] -> ADP [cytosol] + L Glycinylmethionine [cytosol] + H+ [cytosol] + Phosphate [cytosol]
   Genes: WP_179386848.1 and WP_179386849.1

198. Dipeptide transport via ABC system gly-met
   ATP [cytosol] + Gly-Met [extracellular space] + H2O [cytosol] -> ADP [cytosol] + Gly-Met [cytosol] + H+ [cytosol] + Phosphate [cytosol]
   Genes: WP_179386885.1

199. L GlyPhe transport via diffusion  extracellular to periplasm
   Glycylphenylalanine [extracellular space] <-> Glycylphenylalanine [periplasm]

200. L Glycinilphenylalanin  Gly Phe  transport via ABC system  periplasm
   ATP [cytosol] + Glycylphenylalanine [periplasm] + H2O [cytosol] -> ADP [cytosol] + Glycylphenylalanine [cytosol] + H+ [cytosol] + Phosphate [cytosol]
   Genes: WP_179386848.1 and WP_179386849.1

201. Gly-Phe ABC transporters
   ATP [cytosol] + Gly-Phe [extracellular space] + H2O [cytosol] -> ADP [cytosol] + Gly-Phe [cytosol] + Phosphate [cytosol] + H+ [cytosol]
   Genes: WP_179386885.1

202. L Glycinylserine transport via diffusion  extracellular to periplasm
   L glycinylserine [extracellular space] <-> L glycinylserine [periplasm]

203. L Glycinylserine  Gly Ser  transport via ABC system  periplasm
   ATP [cytosol] + L glycinylserine [periplasm] + H2O [cytosol] -> ADP [cytosol] + L glycinylserine [cytosol] + H+ [cytosol] + Phosphate [cytosol]
   Genes: WP_179386848.1 and WP_179386849.1

204. Gly-Try ABC transporters
   ATP [cytosol] + Gly-Tyr [extracellular space] + H2O [cytosol] -> ADP [cytosol] + Gly-Tyr [cytosol] + Phosphate [cytosol] + H+ [cytosol]
   Genes: WP_179386885.1

205. Glycine transport via ABC system
   ATP [cytosol] + Glycine [extracellular space] + H2O [cytosol] -> ADP [cytosol] + Glycine [cytosol] + H+ [cytosol] + Phosphate [cytosol]
   Genes: WP_005323288.1 or WP_179387560.1
   MetaNetX MNXR100367

206. Glutathione transport
   ATP [cytosol] + Reduced glutathione [extracellular space] + H2O [cytosol] -> ADP [cytosol] + Reduced glutathione [cytosol] + H+ [cytosol] + Phosphate [cytosol]
   Genes: WP_179386896.1 or (WP_005323288.1 and WP_179387560.1) or (I6I74_RS07025 and WP_179387371.1 and WP_179387372.1 and I6I74_RS07030)

207. Glutathione export via ABC system (cytoplasm to periplasm)
   ATP [cytosol] + Reduced glutathione [cytosol] + H2O [cytosol] -> ADP [cytosol] + Reduced glutathione [periplasm] + H+ [cytosol] + Phosphate [cytosol]
   Genes: WP_179387562.1
   Rhea 29787, 29788; MetaNetX MNXR100447

208. Reduced glutathione via ABC system (periplasm)
   ATP [cytosol] + Reduced glutathione [periplasm] + H2O [cytosol] -> ADP [cytosol] + Reduced glutathione [cytosol] + H+ [cytosol] + Phosphate [cytosol]
   Genes: WP_179386847.1 and WP_179386848.1 and WP_179386849.1 and WP_179386896.1
   Rhea 29787, 29788; MetaNetX MNXR100448

209. Guanine reversible transport via proton symport
   Guanine [extracellular space] + H+ [extracellular space] -> Guanine [cytosol] + H+ [cytosol]
   Genes: WP_179386194.1
   MetaNetX MNXR100466

210. Hydrogen peroxide transport via diffusion (external)
   Hydrogen peroxide [extracellular space] <-> Hydrogen peroxide [periplasm]
   Genes: none (spontaneous)
   MetaNetX MNXR98640

211. H2O transport via diffusion
   H2O [extracellular space] <-> H2O [cytosol]
   Genes: none (spontaneous)
   Rhea 29667, 29668; MetaNetX MNXR98641

212. H2O transport via diffusion (extracellular to periplasm)
   H2O [extracellular space] <-> H2O [periplasm]
   Genes: none (spontaneous)
   Rhea 29667, 29668; MetaNetX MNXR98641

213. H2O transport via diffusion (periplasm)
   H2O [periplasm] <-> H2O [cytosol]
   Genes: none (spontaneous)
   Rhea 29667, 29668; MetaNetX MNXR98641

214. H2s transport (diffusion)
   Hydrogen sulfide [cytosol] <-> Hydrogen sulfide [extracellular space]
   Genes: none (spontaneous)
   MetaNetX MNXR100494

215. L Histidinylglycine transport via diffusion  extracellular to periplasm
   L histidinylglycine [extracellular space] <-> L histidinylglycine [periplasm]

216. L Histidinylglycine  His Gly  transport via ABC system  periplasm
   ATP [cytosol] + H2O [cytosol] + L histidinylglycine [periplasm] -> ADP [cytosol] + H+ [cytosol] + L histidinylglycine [cytosol] + Phosphate [cytosol]
   Genes: WP_179386848.1 and WP_179386849.1

217. L Histidinylhistidine transport via diffusion  extracellular to periplasm
   L histidinylhistidine [extracellular space] <-> L histidinylhistidine [periplasm]

218. L Histidinylhistidine  His His  transport via ABC system  periplasm
   ATP [cytosol] + H2O [cytosol] + L histidinylhistidine [periplasm] -> ADP [cytosol] + H+ [cytosol] + L histidinylhistidine [cytosol] + Phosphate [cytosol]
   Genes: WP_179386848.1 and WP_179386849.1

219. L-histidine transport via ABC system, EC 3.6.3.21
   ATP [cytosol] + H2O [cytosol] + L-Histidine [extracellular space] -> ADP [cytosol] + H+ [cytosol] + L-Histidine [cytosol] + Phosphate [cytosol]
   Genes: WP_005323288.1 or WP_179387560.1
   Rhea 29891, 29892; MetaNetX MNXR100644

220. Hydroxymethl pyrimidine phosphate ABC transport
   4-Amino-5-hydroxymethyl-2-methylpyrimidine [extracellular space] + ATP [cytosol] + H2O [cytosol] -> 4-Amino-5-hydroxymethyl-2-methylpyrimidine [cytosol] + ADP [cytosol] + H+ [cytosol] + Phosphate [cytosol]
   Genes: I6I74_RS06975 or (I6I74_RS06975 and WP_040424891.1)

221. Na+/succinate symporter
   Sodium [extracellular space] + Succinate [extracellular space] -> Sodium [cytosol] + Succinate [cytosol]
   Genes: WP_005323181.1

222. Hypoxanthine reversible transport via proton symport
   H+ [extracellular space] + Hypoxanthine [extracellular space] -> H+ [cytosol] + Hypoxanthine [cytosol]
   Genes: WP_179386194.1
   MetaNetX MNXR100748

223. Hexanoate transport via diffusion (extracellular to periplasm)
   Hexanoate (n-C6:0) [extracellular space] <-> Hexanoate (n-C6:0) [periplasm]
   MetaNetX MNXR100750

224. Fatty-acid-CoA ligase (hexanoate transport via vectoral Co-A coupling)
   ATP [cytosol] + CoA [cytosol] + H+ [periplasm] + Hexanoate (n-C6:0) [periplasm] -> AMP [cytosol] + H+ [cytosol] + Hexanoyl-CoA (n-C6:0CoA) [cytosol] + Diphosphate [cytosol]
   Genes: WP_179387323.1 or WP_179387324.1 or WP_179387326.1
   MetaNetX MNXR99204

225. L-isoleucine transport via ABC system
   ATP [cytosol] + H2O [cytosol] + L-Isoleucine [extracellular space] -> ADP [cytosol] + H+ [cytosol] + L-Isoleucine [cytosol] + Phosphate [cytosol]
   Genes: WP_005323288.1 or WP_179387560.1
   Rhea 29819, 29820; MetaNetX MNXR100821

226. L isoleucine reversible transport via proton symport
   H+ [extracellular space] + L-Isoleucine [extracellular space] -> H+ [cytosol] + L-Isoleucine [cytosol]
   Genes: WP_179386843.1 or WP_179387112.1 or (WP_005325868.1 and WP_179387112.1)
   MetaNetX MNXR100822

227. Myo-Inositol transport (transport mechanism unknown - evidence from biolog data)
   Myo-Inositol [extracellular space] <-> Myo-Inositol [cytosol]

228. Inositol transport in via ABC transport
   ATP [cytosol] + H2O [cytosol] + Myo-Inositol [extracellular space] -> ADP [cytosol] + H+ [cytosol] + Myo-Inositol [cytosol] + Phosphate [cytosol]
   Genes: WP_179386638.1
   MetaNetX MNXR100846

Subsystem: Transport reactions